MNXR133177: serine O-acetyltransferase

Reaction: acetyl-CoA + L-threonine = O-Acetyl-L-threonine + CoA
Mass and charge balanced.
Compounds:
- acetyl-CoA (MNXM1104266; chebi:57288), C23H34N7O17P3S, charge -4, SMILES CC(=O)SCCNC(=O)CCNC(=O)[C@H](O)C(C)(C)COP(=O)([O-])OP(=O)([O-])OC[C@H]1O[C@@H](N2C=NC3=C2N=CN=C3N)[C@H](O)[C@@H]1OP(=O)([O-])[O-]
- L-threonine (MNXM142; chebi:57926), C4H9NO3, charge 0, SMILES C[C@@H](O)[C@H]([NH3+])C(=O)[O-]
- O-Acetyl-L-threonine (MNXM168717; sabiorkM:21177), C6H11NO4, charge 0, SMILES CC(=O)O[C@H](C)[C@H](N)C(=O)O
- CoA (MNXM727276; chebi:57287), C21H32N7O16P3S, charge -4, SMILES CC(C)(COP(=O)([O-])OP(=O)([O-])OC[C@H]1O[C@@H](N2C=NC3=C2N=CN=C3N)[C@H](O)[C@@H]1OP(=O)([O-])[O-])[C@@H](O)C(=O)NCCC(=O)NCCS
EC numbers: 2.3.1.30 (serine O-acetyltransferase)

The same reaction in each source database:
- SABIO-RK 7087: L-Threonine + Acetyl-CoA = Coenzyme A + O-Acetyl-L-threonine
